Curated chemical-gene interactions, Comparative Toxicogenomics Database (part 15 of 21)
Organism: Homo sapiens

- [manganese chloride results in increased abundance of the compound] which results in decreased expression of RBPMS mRNA (PMID 39836092)
- [[sodium arsenite results in increased abundance of Arsenic] co-treated with [manganese chloride results in increased abundance of the compound]] results in decreased expression of RBPMS mRNA (PMID 39836092)
- [[sodium arsenite results in increased abundance of Arsenic] co-treated with [manganese chloride results in increased abundance of the compound]] results in decreased expression of RCAN3 mRNA (PMID 39836092)
- [manganese chloride results in increased abundance of the compound] which results in increased expression of RCBTB1 mRNA (PMID 39836092)
- [[sodium arsenite results in increased abundance of Arsenic] co-treated with [manganese chloride results in increased abundance of the compound]] results in decreased expression of RCC2 mRNA (PMID 39836092)
- [[sodium arsenite results in increased abundance of Arsenic] co-treated with [manganese chloride results in increased abundance of the compound]] results in increased expression of RCL1 mRNA (PMID 39836092)
- [manganese chloride results in increased abundance of the compound] which results in increased expression of RCOR3 mRNA (PMID 39836092)
- [manganese chloride results in increased abundance of the compound] which results in decreased expression of RDH13 mRNA (PMID 39836092)
- [[sodium arsenite results in increased abundance of Arsenic] co-treated with [manganese chloride results in increased abundance of the compound]] results in decreased expression of REEP1 mRNA (PMID 39836092)
- [[sodium arsenite results in increased abundance of Arsenic] co-treated with [manganese chloride results in increased abundance of the compound]] results in decreased expression of REEP2 mRNA (PMID 39836092)
- Acetylcysteine affects the reaction [[manganese chloride results in increased abundance of the compound] which affects the localization of RELA protein] (PMID 34310962)
- alpha-Tocopherol affects the reaction [[manganese chloride results in increased abundance of the compound] which affects the localization of RELA protein] (PMID 34310962)
- IkK-16 compound affects the reaction [[manganese chloride results in increased abundance of the compound] which affects the localization of RELA protein] (PMID 34310962)
- [manganese chloride results in increased abundance of the compound] which affects the localization of RELA protein (PMID 34310962)
- [manganese chloride results in increased abundance of the compound] which results in decreased expression of REV3L mRNA (PMID 39836092)
- [[sodium arsenite results in increased abundance of Arsenic] co-treated with [manganese chloride results in increased abundance of the compound]] results in decreased expression of REV3L mRNA (PMID 39836092)
- [[sodium arsenite results in increased abundance of Arsenic] co-treated with [manganese chloride results in increased abundance of the compound]] results in increased expression of REXO4 mRNA (PMID 39836092)
- [[sodium arsenite results in increased abundance of Arsenic] co-treated with [manganese chloride results in increased abundance of the compound]] results in increased expression of RFC3 mRNA (PMID 39836092)
- [[sodium arsenite results in increased abundance of Arsenic] co-treated with [manganese chloride results in increased abundance of the compound]] results in increased expression of RFFL mRNA (PMID 39836092)
- [[sodium arsenite results in increased abundance of Arsenic] co-treated with [manganese chloride results in increased abundance of the compound]] results in decreased expression of RFNG mRNA (PMID 39836092)
- [manganese chloride results in increased abundance of the compound] which results in decreased expression of RFX7 mRNA (PMID 39836092)
- [[sodium arsenite results in increased abundance of Arsenic] co-treated with [manganese chloride results in increased abundance of the compound]] results in decreased expression of RFX7 mRNA (PMID 39836092)
- [[sodium arsenite results in increased abundance of Arsenic] co-treated with [manganese chloride results in increased abundance of the compound]] results in decreased expression of RFXAP mRNA (PMID 39836092)
- [[sodium arsenite results in increased abundance of Arsenic] co-treated with [manganese chloride results in increased abundance of the compound]] results in decreased expression of RGL1 mRNA (PMID 39836092)
- [manganese chloride results in increased abundance of the compound] which results in increased expression of RGMB mRNA (PMID 39836092)
- [[sodium arsenite results in increased abundance of Arsenic] co-treated with [manganese chloride results in increased abundance of the compound]] results in increased expression of RGMB mRNA (PMID 39836092)
- [[sodium arsenite results in increased abundance of Arsenic] co-treated with [manganese chloride results in increased abundance of the compound]] results in increased expression of RGPD3 mRNA (PMID 39836092)
- [[sodium arsenite results in increased abundance of Arsenic] co-treated with [manganese chloride results in increased abundance of the compound]] results in decreased expression of RGS12 mRNA (PMID 39836092)
- [manganese chloride results in increased abundance of the compound] which results in decreased expression of RGS2 mRNA (PMID 39836092)
- [manganese chloride results in increased abundance of the compound] which results in increased expression of RHBDF2 mRNA (PMID 39836092)
- [[sodium arsenite results in increased abundance of Arsenic] co-treated with [manganese chloride results in increased abundance of the compound]] results in decreased expression of RHOU mRNA (PMID 39836092)
- [manganese chloride results in increased abundance of the compound] which results in decreased expression of RIC1 mRNA (PMID 39836092)
- [[sodium arsenite results in increased abundance of Arsenic] co-treated with [manganese chloride results in increased abundance of the compound]] results in decreased expression of RIC1 mRNA (PMID 39836092)
- [[sodium arsenite results in increased abundance of Arsenic] co-treated with [manganese chloride results in increased abundance of the compound]] results in decreased expression of RIC8B mRNA (PMID 39836092)
- [[sodium arsenite results in increased abundance of Arsenic] co-treated with [manganese chloride results in increased abundance of the compound]] results in decreased expression of RIMKLB mRNA (PMID 39836092)
- [manganese chloride results in increased abundance of the compound] which results in decreased expression of RIMS4 mRNA (PMID 39836092)
- [[sodium arsenite results in increased abundance of Arsenic] co-treated with [manganese chloride results in increased abundance of the compound]] results in decreased expression of RIMS4 mRNA (PMID 39836092)
- [[sodium arsenite results in increased abundance of Arsenic] co-treated with [manganese chloride results in increased abundance of the compound]] results in decreased expression of RIN2 mRNA (PMID 39836092)
- [[sodium arsenite results in increased abundance of Arsenic] co-treated with [manganese chloride results in increased abundance of the compound]] results in increased expression of RING1 mRNA (PMID 39836092)
- [manganese chloride results in increased abundance of the compound] which results in increased expression of RINT1 mRNA (PMID 39836092)
- [[sodium arsenite results in increased abundance of Arsenic] co-treated with [manganese chloride results in increased abundance of the compound]] results in increased expression of RINT1 mRNA (PMID 39836092)
- [manganese chloride results in increased abundance of the compound] which results in increased expression of RIOK1 mRNA (PMID 39836092)
- [[sodium arsenite results in increased abundance of Arsenic] co-treated with [manganese chloride results in increased abundance of the compound]] results in increased expression of RIOK1 mRNA (PMID 39836092)
- [[sodium arsenite results in increased abundance of Arsenic] co-treated with [manganese chloride results in increased abundance of the compound]] results in increased expression of RIOK2 mRNA (PMID 39836092)
- [[sodium arsenite results in increased abundance of Arsenic] co-treated with [manganese chloride results in increased abundance of the compound]] results in increased expression of RIOX2 mRNA (PMID 39836092)
- [manganese chloride results in increased abundance of the compound] which results in increased expression of RLF mRNA (PMID 39836092)
- [[sodium arsenite results in increased abundance of Arsenic] co-treated with [manganese chloride results in increased abundance of the compound]] results in increased expression of RLIG1 mRNA (PMID 39836092)
- [[sodium arsenite results in increased abundance of Arsenic] co-treated with [manganese chloride results in increased abundance of the compound]] results in increased expression of RMDN3 mRNA (PMID 39836092)
- [manganese chloride results in increased abundance of the compound] which results in decreased expression of RMND5B mRNA (PMID 39836092)
- [[sodium arsenite results in increased abundance of Arsenic] co-treated with [manganese chloride results in increased abundance of the compound]] results in decreased expression of RMND5B mRNA (PMID 39836092)
- [manganese chloride results in increased abundance of the compound] which results in decreased expression of RNASEH2A mRNA (PMID 39836092)
- [[sodium arsenite results in increased abundance of Arsenic] co-treated with [manganese chloride results in increased abundance of the compound]] results in decreased expression of RNASEH2A mRNA (PMID 39836092)
- [manganese chloride results in increased abundance of the compound] which results in decreased expression of RNF123 mRNA (PMID 39836092)
- [[sodium arsenite results in increased abundance of Arsenic] co-treated with [manganese chloride results in increased abundance of the compound]] results in decreased expression of RNF141 mRNA (PMID 39836092)
- [[sodium arsenite results in increased abundance of Arsenic] co-treated with [manganese chloride results in increased abundance of the compound]] results in decreased expression of RNF144B mRNA (PMID 39836092)
- [manganese chloride results in increased abundance of the compound] which results in decreased expression of RNF145 mRNA (PMID 39836092)
- [[sodium arsenite results in increased abundance of Arsenic] co-treated with [manganese chloride results in increased abundance of the compound]] results in decreased expression of RNF145 mRNA (PMID 39836092)
- [[sodium arsenite results in increased abundance of Arsenic] co-treated with [manganese chloride results in increased abundance of the compound]] results in decreased expression of RNF150 mRNA (PMID 39836092)
- [[sodium arsenite results in increased abundance of Arsenic] co-treated with [manganese chloride results in increased abundance of the compound]] results in decreased expression of RNF157 mRNA (PMID 39836092)
- [[sodium arsenite results in increased abundance of Arsenic] co-treated with [manganese chloride results in increased abundance of the compound]] results in decreased expression of RNF168 mRNA (PMID 39836092)
- [[sodium arsenite results in increased abundance of Arsenic] co-treated with [manganese chloride results in increased abundance of the compound]] results in increased expression of RNF181 mRNA (PMID 39836092)
- [[sodium arsenite results in increased abundance of Arsenic] co-treated with [manganese chloride results in increased abundance of the compound]] results in decreased expression of RNF182 mRNA (PMID 39836092)
- [[sodium arsenite results in increased abundance of Arsenic] co-treated with [manganese chloride results in increased abundance of the compound]] results in decreased expression of RNF19B mRNA (PMID 39836092)
- [manganese chloride results in increased abundance of the compound] which results in decreased expression of RNF207 mRNA (PMID 39836092)
- [[sodium arsenite results in increased abundance of Arsenic] co-treated with [manganese chloride results in increased abundance of the compound]] results in decreased expression of RNF207 mRNA (PMID 39836092)
- [[sodium arsenite results in increased abundance of Arsenic] co-treated with [manganese chloride results in increased abundance of the compound]] results in decreased expression of RNF214 mRNA (PMID 39836092)
- [[sodium arsenite results in increased abundance of Arsenic] co-treated with [manganese chloride results in increased abundance of the compound]] results in increased expression of RNF6 mRNA (PMID 39836092)
- [manganese chloride results in increased abundance of the compound] which results in increased expression of RNF8 mRNA (PMID 39836092)
- [manganese chloride results in increased abundance of the compound] which results in increased expression of RNFT1 mRNA (PMID 39836092)
- [manganese chloride results in increased abundance of the compound] which results in increased expression of RNGTT mRNA (PMID 39836092)
- [manganese chloride results in increased abundance of the compound] which results in increased expression of RNH1 mRNA (PMID 39836092)
- [manganese chloride results in increased abundance of the compound] which results in decreased expression of ROBO1 mRNA (PMID 39836092)
- [[sodium arsenite results in increased abundance of Arsenic] co-treated with [manganese chloride results in increased abundance of the compound]] results in decreased expression of ROBO1 mRNA (PMID 39836092)
- [manganese chloride results in increased abundance of the compound] which results in decreased expression of RPAIN mRNA (PMID 39836092)
- [manganese chloride results in increased abundance of the compound] which results in increased expression of RPAP3 mRNA (PMID 39836092)
- [manganese chloride results in increased abundance of the compound] which results in increased expression of RPE mRNA (PMID 39836092)
- [[sodium arsenite results in increased abundance of Arsenic] co-treated with [manganese chloride results in increased abundance of the compound]] results in increased expression of RPF2 mRNA (PMID 39836092)
- [[sodium arsenite results in increased abundance of Arsenic] co-treated with [manganese chloride results in increased abundance of the compound]] results in increased expression of RPL18A mRNA (PMID 39836092)
- [[sodium arsenite results in increased abundance of Arsenic] co-treated with [manganese chloride results in increased abundance of the compound]] results in increased expression of RPL27 mRNA (PMID 39836092)
- [manganese chloride results in increased abundance of the compound] which results in decreased expression of RPL5 mRNA (PMID 39836092)
- [[sodium arsenite results in increased abundance of Arsenic] co-treated with [manganese chloride results in increased abundance of the compound]] results in decreased expression of RPL5 mRNA (PMID 39836092)
- [[sodium arsenite results in increased abundance of Arsenic] co-treated with [manganese chloride results in increased abundance of the compound]] results in increased expression of RPL7 mRNA (PMID 39836092)
- [manganese chloride results in increased abundance of the compound] which results in increased expression of RPL7A mRNA (PMID 39836092)
- [[sodium arsenite results in increased abundance of Arsenic] co-treated with [manganese chloride results in increased abundance of the compound]] results in increased expression of RPL7A mRNA (PMID 39836092)
- [[sodium arsenite results in increased abundance of Arsenic] co-treated with [manganese chloride results in increased abundance of the compound]] results in increased expression of RPP21 mRNA (PMID 39836092)
- [[sodium arsenite results in increased abundance of Arsenic] co-treated with [manganese chloride results in increased abundance of the compound]] results in increased expression of RPP40 mRNA (PMID 39836092)
- [manganese chloride results in increased abundance of the compound] which results in decreased expression of RPRD2 mRNA (PMID 39836092)
- [[sodium arsenite results in increased abundance of Arsenic] co-treated with [manganese chloride results in increased abundance of the compound]] results in decreased expression of RPRD2 mRNA (PMID 39836092)
- [[sodium arsenite results in increased abundance of Arsenic] co-treated with [manganese chloride results in increased abundance of the compound]] results in increased expression of RPS26 mRNA (PMID 39836092)
- [[sodium arsenite results in increased abundance of Arsenic] co-treated with [manganese chloride results in increased abundance of the compound]] results in increased expression of RPS27A mRNA (PMID 39836092)
- [manganese chloride results in increased abundance of the compound] which results in increased expression of RPS3A mRNA (PMID 39836092)
- [[sodium arsenite results in increased abundance of Arsenic] co-treated with [manganese chloride results in increased abundance of the compound]] results in decreased expression of RPS6KA1 mRNA (PMID 39836092)
- [[sodium arsenite results in increased abundance of Arsenic] co-treated with [manganese chloride results in increased abundance of the compound]] results in decreased expression of RPS6KC1 mRNA (PMID 39836092)
- [manganese chloride results in increased abundance of the compound] which results in decreased expression of RPTOR mRNA (PMID 39836092)
- [[sodium arsenite results in increased abundance of Arsenic] co-treated with [manganese chloride results in increased abundance of the compound]] results in increased expression of RREB1 mRNA (PMID 39836092)
- [[sodium arsenite results in increased abundance of Arsenic] co-treated with [manganese chloride results in increased abundance of the compound]] results in increased expression of RRN3 mRNA (PMID 39836092)
- [[sodium arsenite results in increased abundance of Arsenic] co-treated with [manganese chloride results in increased abundance of the compound]] results in increased expression of RRP1 mRNA (PMID 39836092)
- [[sodium arsenite results in increased abundance of Arsenic] co-treated with [manganese chloride results in increased abundance of the compound]] results in increased expression of RRP9 mRNA (PMID 39836092)
- [manganese chloride results in increased abundance of the compound] which results in increased expression of RRS1 mRNA (PMID 39836092)
- [manganese chloride results in increased abundance of the compound] which results in increased expression of RSBN1L mRNA (PMID 39836092)
- [manganese chloride results in increased abundance of the compound] which results in increased expression of RSL1D1 mRNA (PMID 39836092)
- [[sodium arsenite results in increased abundance of Arsenic] co-treated with [manganese chloride results in increased abundance of the compound]] results in increased expression of RSL1D1 mRNA (PMID 39836092)
- [[sodium arsenite results in increased abundance of Arsenic] co-treated with [manganese chloride results in increased abundance of the compound]] results in decreased expression of RSPO1 mRNA (PMID 39836092)
- [manganese chloride results in increased abundance of the compound] which results in increased expression of RSPRY1 mRNA (PMID 39836092)
- [manganese chloride results in increased abundance of the compound] which results in decreased expression of RTKN2 mRNA (PMID 39836092)
- [[sodium arsenite results in increased abundance of Arsenic] co-treated with [manganese chloride results in increased abundance of the compound]] results in decreased expression of RTKN2 mRNA (PMID 39836092)
- [[sodium arsenite results in increased abundance of Arsenic] co-treated with [manganese chloride results in increased abundance of the compound]] results in increased expression of RTL8A mRNA (PMID 39836092)
- [manganese chloride results in increased abundance of the compound] which results in increased expression of RTL8C mRNA (PMID 39836092)
- [manganese chloride results in increased abundance of the compound] which results in decreased expression of RTN4 mRNA (PMID 39836092)
- [[sodium arsenite results in increased abundance of Arsenic] co-treated with [manganese chloride results in increased abundance of the compound]] results in decreased expression of RTN4R mRNA (PMID 39836092)
- [manganese chloride results in increased abundance of the compound] which results in increased expression of RUFY2 mRNA (PMID 39836092)
- [[sodium arsenite results in increased abundance of Arsenic] co-treated with [manganese chloride results in increased abundance of the compound]] results in decreased expression of RUNX2 mRNA (PMID 39836092)
- [manganese chloride results in increased abundance of the compound] which results in decreased expression of RXRB mRNA (PMID 39836092)
- [manganese chloride results in increased abundance of the compound] which results in increased expression of RXYLT1 mRNA (PMID 39836092)
- [[sodium arsenite results in increased abundance of Arsenic] co-treated with [manganese chloride results in increased abundance of the compound]] results in increased expression of RXYLT1 mRNA (PMID 39836092)
- [[sodium arsenite results in increased abundance of Arsenic] co-treated with [manganese chloride results in increased abundance of the compound]] results in decreased expression of S100A10 mRNA (PMID 39836092)
- [manganese chloride results in increased abundance of the compound] which results in decreased expression of S100A16 mRNA (PMID 39836092)
- [[sodium arsenite results in increased abundance of Arsenic] co-treated with [manganese chloride results in increased abundance of the compound]] results in decreased expression of S100A16 mRNA (PMID 39836092)
- [manganese chloride results in increased abundance of the compound] which results in increased expression of S1PR1 mRNA (PMID 39836092)
- [[sodium arsenite results in increased abundance of Arsenic] co-treated with [manganese chloride results in increased abundance of the compound]] results in increased expression of S1PR1 mRNA (PMID 39836092)
- [manganese chloride results in increased abundance of the compound] which results in decreased expression of SACS mRNA (PMID 39836092)
- [manganese chloride results in increased abundance of the compound] which results in increased expression of SAMD11 mRNA (PMID 39836092)
- [[sodium arsenite results in increased abundance of Arsenic] co-treated with [manganese chloride results in increased abundance of the compound]] results in increased expression of SAMD11 mRNA (PMID 39836092)
- [[sodium arsenite results in increased abundance of Arsenic] co-treated with [manganese chloride results in increased abundance of the compound]] results in decreased expression of SAMD12 mRNA (PMID 39836092)
- [manganese chloride results in increased abundance of the compound] which results in increased expression of SAMD5 mRNA (PMID 39836092)
- [[sodium arsenite results in increased abundance of Arsenic] co-treated with [manganese chloride results in increased abundance of the compound]] results in increased expression of SAMM50 mRNA (PMID 39836092)
- [[sodium arsenite results in increased abundance of Arsenic] co-treated with [manganese chloride results in increased abundance of the compound]] results in decreased expression of SANBR mRNA (PMID 39836092)
- [manganese chloride results in increased abundance of the compound] which results in increased expression of SAP30 mRNA (PMID 39836092)
- [[sodium arsenite results in increased abundance of Arsenic] co-treated with [manganese chloride results in increased abundance of the compound]] results in increased expression of SART1 mRNA (PMID 39836092)
- [[sodium arsenite results in increased abundance of Arsenic] co-treated with [manganese chloride results in increased abundance of the compound]] results in increased expression of SASH1 mRNA (PMID 39836092)
- [manganese chloride results in increased abundance of the compound] which results in increased expression of SAT1 mRNA (PMID 39836092)
- [[sodium arsenite results in increased abundance of Arsenic] co-treated with [manganese chloride results in increased abundance of the compound]] results in increased expression of SAT1 mRNA (PMID 39836092)
- [[sodium arsenite results in increased abundance of Arsenic] co-treated with [manganese chloride results in increased abundance of the compound]] results in increased expression of SBDS mRNA (PMID 39836092)
- [manganese chloride results in increased abundance of the compound] which results in increased expression of SBF1 mRNA (PMID 39836092)
- [manganese chloride results in increased abundance of the compound] which results in decreased expression of SBF2 mRNA (PMID 39836092)
- [[sodium arsenite results in increased abundance of Arsenic] co-treated with [manganese chloride results in increased abundance of the compound]] results in decreased expression of SC5D mRNA (PMID 39836092)
- [manganese chloride results in increased abundance of the compound] which results in increased expression of SCAF11 mRNA (PMID 39836092)
- [[sodium arsenite results in increased abundance of Arsenic] co-treated with [manganese chloride results in increased abundance of the compound]] results in increased expression of SCAF11 mRNA (PMID 39836092)
- [[sodium arsenite results in increased abundance of Arsenic] co-treated with [manganese chloride results in increased abundance of the compound]] results in increased expression of SCARF2 mRNA (PMID 39836092)
- [[sodium arsenite results in increased abundance of Arsenic] co-treated with [manganese chloride results in increased abundance of the compound]] results in decreased expression of SCCPDH mRNA (PMID 39836092)
- [[sodium arsenite results in increased abundance of Arsenic] co-treated with [manganese chloride results in increased abundance of the compound]] results in decreased expression of SCN9A mRNA (PMID 39836092)
- [manganese chloride results in increased abundance of the compound] which results in increased expression of SCOC mRNA (PMID 39836092)
- [[sodium arsenite results in increased abundance of Arsenic] co-treated with [manganese chloride results in increased abundance of the compound]] results in increased expression of SCOC mRNA (PMID 39836092)
- [[sodium arsenite results in increased abundance of Arsenic] co-treated with [manganese chloride results in increased abundance of the compound]] results in decreased expression of SCRN2 mRNA (PMID 39836092)
- [manganese chloride results in increased abundance of the compound] which results in decreased expression of SCRN3 mRNA (PMID 39836092)
- [[sodium arsenite results in increased abundance of Arsenic] co-treated with [manganese chloride results in increased abundance of the compound]] results in increased expression of SCYL2 mRNA (PMID 39836092)
- [[sodium arsenite results in increased abundance of Arsenic] co-treated with [manganese chloride results in increased abundance of the compound]] results in decreased expression of SDC2 mRNA (PMID 39836092)
- [manganese chloride results in increased abundance of the compound] which results in increased expression of SDC4 mRNA (PMID 39836092)
- [manganese chloride results in increased abundance of the compound] which results in increased expression of SDF2L1 mRNA (PMID 39836092)
- [[sodium arsenite results in increased abundance of Arsenic] co-treated with [manganese chloride results in increased abundance of the compound]] results in increased expression of SEC22B mRNA (PMID 39836092)
- [[sodium arsenite results in increased abundance of Arsenic] co-treated with [manganese chloride results in increased abundance of the compound]] results in increased expression of SEC23IP mRNA (PMID 39836092)
- [[sodium arsenite results in increased abundance of Arsenic] co-treated with [manganese chloride results in increased abundance of the compound]] results in increased expression of SEC24A mRNA (PMID 39836092)
- [manganese chloride results in increased abundance of the compound] which results in decreased expression of SEC61B mRNA (PMID 39836092)
- [[sodium arsenite results in increased abundance of Arsenic] co-treated with [manganese chloride results in increased abundance of the compound]] results in increased expression of SEC62 mRNA (PMID 39836092)
- [[sodium arsenite results in increased abundance of Arsenic] co-treated with [manganese chloride results in increased abundance of the compound]] results in increased expression of SEL1L3 mRNA (PMID 39836092)
- [manganese chloride results in increased abundance of the compound] which results in increased expression of SELENOI mRNA (PMID 39836092)
- [[sodium arsenite results in increased abundance of Arsenic] co-treated with [manganese chloride results in increased abundance of the compound]] results in increased expression of SELENOI mRNA (PMID 39836092)
- [manganese chloride results in increased abundance of the compound] which results in increased expression of SELENOK mRNA (PMID 39836092)
- [[sodium arsenite results in increased abundance of Arsenic] co-treated with [manganese chloride results in increased abundance of the compound]] results in increased expression of SELENOK mRNA (PMID 39836092)
- [[sodium arsenite results in increased abundance of Arsenic] co-treated with [manganese chloride results in increased abundance of the compound]] results in decreased expression of SELENON mRNA (PMID 39836092)
- [[sodium arsenite results in increased abundance of Arsenic] co-treated with [manganese chloride results in increased abundance of the compound]] results in increased expression of SELENOS mRNA (PMID 39836092)
- [[sodium arsenite results in increased abundance of Arsenic] co-treated with [manganese chloride results in increased abundance of the compound]] results in decreased expression of SELENOW mRNA (PMID 39836092)
- [[sodium arsenite results in increased abundance of Arsenic] co-treated with [manganese chloride results in increased abundance of the compound]] results in decreased expression of SEMA3C mRNA (PMID 39836092)

Compound: Manganese (MeSH D008345)
